PyrR - Staphylococcaceae
Staphylococcaceae, RegPrecise 3

Biological process: Pyrimidine metabolism
Effector: PyrR
Regulator family: RF00515
Regulator type: RNA regulatory element
Genomes: Staphylococcus aureus subsp. aureus N315 (8 genes); Staphylococcus epidermidis ATCC 12228 (9 genes); Staphylococcus haemolyticus JCSC1435 (9 genes); Staphylococcus saprophyticus subsp. saprophyticus ATCC 15305 (9 genes); Staphylococcus carnosus subsp. carnosus TM300 (11 genes); Macrococcus caseolyticus JCSC5402 (10 genes); Staphylococcus capitis SK14 (1 genes)

Regulated gene orthologs, most conserved first:
- pyrP (Uracil permease): 6 of 7 genomes (SA1042, SE0875, SH1715, SSP1573, Sca_0813, MCCL_0769)
- pyrB (Aspartate carbamoyltransferase (EC 2.1.3.2)): 6 of 7 genomes (SA1043, SE0876, SH1714, SSP1572, Sca_0814, MCCL_0770)
- pyrC (Dihydroorotase (EC 3.5.2.3)): 6 of 7 genomes (SA1044, SE0877, SH1713, SSP1571, Sca_0815, MCCL_0771)
- carA (Carbamoyl-phosphate synthase small chain (EC 6.3.5.5)): 6 of 7 genomes (SA1045, SE0878, SH1712, SSP1570, Sca_0816, MCCL_0772)
- carB (Carbamoyl-phosphate synthase large chain (EC 6.3.5.5)): 6 of 7 genomes (SA1046, SE0879, SH1711, SSP1569, Sca_0817, MCCL_0773)
- pyrF (Orotidine 5'-phosphate decarboxylase (EC 4.1.1.23)): 6 of 7 genomes (SA1047, SE0880, SH1710, SSP1568, Sca_0820, MCCL_0776)
- pyrE (Orotate phosphoribosyltransferase (EC 2.4.2.10)): 6 of 7 genomes (SA1048, SE0881, SH1709, SSP1567, Sca_0821, MCCL_0777)
- pyrR (Uracil phosphoribosyltransferase (EC 2.4.2.9) / Pyrimidine operon regulatory protein PyrR): 6 of 7 genomes (SE0873, SH1716, SSP1574, Sca_0812, MCCL_0768, STACA0001_2193)
- pyrK (Dihydroorotate dehydrogenase electron transfer subunit): 2 of 7 genomes (Sca_0818, MCCL_0774)
- pyrD (Dihydroorotate dehydrogenase (EC 1.3.3.1)): 2 of 7 genomes (Sca_0819, MCCL_0775)
